1,2-dioctadecanoyl-sn-glycerol 3-phosphate (cpd15526) in ModelSEED biochemistry

formula C39H76O8P, charge -1, mass 703.0

BiGG pa180

Formed in:
- 2 H+ + Octadecanoyl-ACP + 1-octadecanoyl-sn-glycerol 3-phosphate <=> ACP + 1,2-dioctadecanoyl-sn-glycerol 3-phosphate (rxn08088, EC 2.3.1.51)
- H2O + CDP-1,2-dioctadecanoylglycerol <=> CMP + H+ + 1,2-dioctadecanoyl-sn-glycerol 3-phosphate (rxn08204, EC 3.6.1.26)
- H2O + cardiolipin tetraoctadecanoyl <=> 1,2-dioctadecanoyl-sn-glycerol 3-phosphate + Phosphatidylglycerol dioctadecanoyl (rxn08224)
- ATP + 1,2-Diacyl-sn-glycerol dioctadecanoyl <=> ADP + 1,2-dioctadecanoyl-sn-glycerol 3-phosphate (rxn08299, EC 2.7.1.107)
- H2O [inside] + ATP [inside] + 1,2-dioctadecanoyl-sn-glycerol 3-phosphate [inside] => ADP [inside] + Phosphate [inside] + H+ [inside] + 1,2-dioctadecanoyl-sn-glycerol 3-phosphate [outside] (rxn09058)
- H+ + strcoa + 1-octadecanoyl-sn-glycerol 3-phosphate <=> CoA + 1,2-dioctadecanoyl-sn-glycerol 3-phosphate (rxn10213, EC 2.3.1.51)
Consumed in:
- CTP + 1,2-dioctadecanoyl-sn-glycerol 3-phosphate <=> PPi + CDP-1,2-dioctadecanoylglycerol (rxn08311, EC 2.7.7.41)
- H2O + 1,2-dioctadecanoyl-sn-glycerol 3-phosphate <=> Phosphate + H+ + 1,2-Diacyl-sn-glycerol dioctadecanoyl (rxn09067, EC 3.1.3.4)
- H2O + 1,2-dioctadecanoyl-sn-glycerol 3-phosphate <=> H+ + ocdca + 2-octadecanoyl-sn-glycerol 3-phosphate (rxn09128, EC 3.1.1.32)
- H2O + 1,2-dioctadecanoyl-sn-glycerol 3-phosphate <=> 2 H+ + ocdca + 1-octadecanoyl-sn-glycerol 3-phosphate (rxn09149, EC 3.1.1.4)